# C1y-C2y:*-*:C5x+N1b+N1x-C1z+N2x+N2x; C5x-C1z:*-C5x:C1y+N1x+O5x-C2y+N1x+O1a; N1a-N1x:*-C5x:C5a-C5x; N1b-N2x:*-*:C1y+C5a-C2y+C5x; N1x-N2x:*-*:C1y+C5x-C2y+C2y
KEGG reaction class RC01488 (atom-type changes at the reaction centre, the different atoms and the matched atoms)

[Substrate-product pairs]
(R)(-)-Allantoin / 5-Hydroxyisourate
(S)-Allantoin / 5-Hydroxyisourate

[Reactions]
5-Hydroxyisourate + H+ + H2O <=> (R)(-)-Allantoin + CO2 (R06063)
5-Hydroxyisourate + H+ + H2O <=> (S)-Allantoin + CO2 (R06064)
